MNXR112604: R09167

Reaction: Pyrene-4,5-oxide + H2O = O2 + pyrene
Not balanced or not checked.
Compounds:
- Pyrene-4,5-oxide (MNXM12821; chebi:81605), C16H10O, charge 0, SMILES C1=CC2=C3C(=C1)C1OC1C1=CC=CC(=C13)C=C2
- H2O (WATER; mnx:WATER), H2O, charge 0, SMILES [H]O[H]
- O2 (MNXM735438; chebi:15379), O2, charge 0, SMILES O=O
- pyrene (MNXM9067; chebi:39106), C16H10, charge 0, SMILES C1=CC2=C3C(=C1)C=CC1=CC=CC(=C13)C=C2
EC numbers: 1.14.-.-

The same reaction in each source database:
- KEGG R09167: Pyrene + Oxygen <=> Pyrene-4,5-oxide + H2O
- ModelSEED rxn16029 (R09167): O2 + 2 H+ + Pyrene = H2O + Pyrene-4,5-oxide
